Curated chemical-gene interactions, Comparative Toxicogenomics Database
Organism: Caenorhabditis elegans

Interactions in context:
- DAF-16 affects the susceptibility to the compound (PMID 30169763)

Compound: deoxynivalenol (MeSH C007262)
